NAD+ + 3-Methoxy-4-hydroxy-phenyl-acetaldehyde + H2O = NADH + Homovanillic acid ( Tyrosine metabolism )

Organism: Homo sapiens
Source: INOH (Pathway Commons 12) MI0032459

Steps:

Step 1. Oxidation/reduction
Equation: NAD+ + H2O + 3-Methoxy-4-hydroxy-phenyl-acetaldehyde <=> NADH + Homovanillic acid
Compartment: cell
Catalyst: ALDH1A3 | ALDH3A1 | ALDH3B2 | ALDH3B1
Where:
  3-Methoxy-4-hydroxy-phenyl-acetaldehyde = (4-hydroxy-3-methoxyphenyl)acetaldehyde

Participating genes (4): ALDH1A3, ALDH3A1, ALDH3B1, ALDH3B2